Reaction: 1-22:6(4Z,7Z,10Z,13Z,16Z,19Z)-2-lysophosphatidylethanolamine (MNXM1091658) + (5Z,8Z,11Z,14Z)-eicosatetraenoate (MNXM1107770) = Phosphatidylethanolamine(22:6(4Z,7Z,10Z,13Z,16Z,19Z)/20:4(5Z,8Z,11Z,14Z)) (MNXM1093919) + H2O (WATER)
Not balanced or not checked.
Compounds:
- 1-22:6(4Z,7Z,10Z,13Z,16Z,19Z)-2-lysophosphatidylethanolamine (MNXM1091658; biggM:1agpe226)
- (5Z,8Z,11Z,14Z)-eicosatetraenoate (MNXM1107770; chebi:32395), C20H31O2, charge -1, SMILES CCCCC/C=C\C/C=C\C/C=C\C/C=C\CCCC(=O)[O-]
- Phosphatidylethanolamine(22:6(4Z,7Z,10Z,13Z,16Z,19Z)/20:4(5Z,8Z,11Z,14Z)) (MNXM1093919; biggM:pe226n3204n6)
- H2O (WATER; mnx:WATER), H2O, charge 0, SMILES [H]O[H]

The same reaction in each source database:
- BiGG: H+ + Arachidonic acid + 1-22:6(4Z,7Z,10Z,13Z,16Z,19Z)-2-lysophosphatidylethanolamine = H2O H2O + Phosphatidylethanolamine(22:6(4Z,7Z,10Z,13Z,16Z,19Z)/20:4(5Z,8Z,11Z,14Z))

Names: Phospholipase A2 (22:6(4Z,7Z,10Z,13Z,16Z,19Z)/20:4(5Z,8Z,11Z,14Z)) (phosphatidylethanolamine)

Source identifiers: BiGG PLA2PE_DHA_ARA_c
MetaNetX MNXR160945
